Curated chemical-gene interactions, Comparative Toxicogenomics Database
Organism: Homo sapiens

The compound results in decreased expression of mRNA:
- ABCC10, ABL1, ARHGEF18, BBC3, BRD1, BRD3, BRD8, C1orf50, CAMSAP1, CCR2, CD58, CEBPD, CLCN7, CTDP1, CTDSP2, CYTH4, DDX23, DGCR2, DGKZ, DICER1, DYNC1LI2, EHD1, ELF4, ESS2, FADD, FOXO3, FRAT2, FZR1, GGA2, GMIP, GOLPH3L, GORASP2, HIC2, HLX, IFNGR2, IL4R, INTS6, IRF1, ITSN2, KAT6A, KAZN, MAD2L1BP, MAPKBP1, NAB2, NCLN, NFKBIA, NKX3-2, NLRX1, NSMCE4A, OGT, PIK3C3, POLR2A, POLR2D, PPP2R2D, PUS1, QRICH1, REPIN1, RGP1, RNF187, SEC16A, SESN1, SIDT2, SLC30A1, SLC7A1, SLC9A6, SMIM7, SPEN, STK10, SYNRG, TBC1D8, TGFBR2, TLE1, TNFAIP8, TNS3, TRAK1, TST, UGCG, USP24, VPS33B, WIPF2, YJU2B, ZCCHC8, ZFP36, ZFP64, ZFTA, ZNF512B, ZNF764, ZNF816 (PMID 12756304)
- AARS1, EEF1AKMT2, IL10, IL4, MRPL12, MT1G, MT1H, MT1X, MYC, RPL10, RPS2P45, S100P, SLC25A39, THOP1 (PMID 19013360)
- CRYZ, DAD1, G6PD, HMOX2, KIF23, LAMP2, MAP2K5, PON2 (PMID 12888634)
- BCL2, E2F1, MTX1 (PMID 33645215)
- CASP3, VEGFA (PMID 20957409)
- LATS2, STAT3 (PMID 18778698)
- MT1L, SLCO1C1 (PMID 17622302)
- GSTA1 (PMID 17018880)
- SLC30A5 (PMID 17234632)
- SLC39A2 (PMID 18385089)

The compound results in increased expression of mRNA:
- CCL2, CCL22, CCL3, CCR1, CCR2, CFP, CTSK, CX3CR1, CXCL2, H1-2, H1-3, H2AC18, H2BC12, H2BC14, H2BC21, H2BC5, H2BC6, H2BC9, H3C11, H4C13, IFNGR1, IL10RA, IL10RB, IL13RA1, IL4R, IL6R, IQGAP2, ISG15, LILRA5, MX2, PTCRA, RPS6KA2, RRH, S100A12, S100A4, S100A6, S100A8, S100A9, SCG3, STAT1, TXNIP, VSIR (PMID 19013360)
- ABCC9, AP2B1, APC2, AZIN1, BBS9, CCND1, CLCNKB, DHX58, DSTN, EGFL7, FAM13A, FEZ1, HLA-DPB1, HNMT, IFI27, IFI6, MBNL2, MTF1, NCBP2, NLGN1, NUP50, PLSCR1, POU4F2, PSMB2, PTP4A1, RAD51C, RIMS2, ROR1, SLC39A2, SRSF5, STEAP4, TMEM184C (PMID 12756304)
- ATM, BRCA2, CDKN1A, GADD45A, LIG3, MDM2, POLB, RRM2B, XPC (PMID 33645215)
- KRT8, RB1, RPRM, SFN, TIMP3, TP73, YWHAZ (PMID 18778698)
- LTA, MMP10, RAD51, SOD1, TYMS, UNG, UVRAG (PMID 12888634)
- CASP1, HAX1, IL1B, MYD88, PTPRN, SLC39A1 (PMID 17622302)
- SLC11A2, SLC39A4 (PMID 19083439)
- SLC30A5, SLC30A7 (PMID 15276077)

The compound results in increased activity of protein:
- CASP3, CASP9 (PMID 17169355)
- CASP8 (PMID 17979179)
- EGLN1 (PMID 16579968)

The compound results in increased expression of protein:
- CASP3 (PMID 18778698)
- CD14 (PMID 20089671)
- HIF1A (PMID 16973622)
- TP53 (PMID 12888634)

The compound results in decreased expression of protein:
- ACADL, APOB, MTTP (PMID 19637192)

The compound results in increased secretion of protein:
- CXCL8, IL6, VEGFA (PMID 18615482)

The compound results in decreased activity of protein:
- HNF4A, PPARA (PMID 19637192)
- PARP1 (PMID 24275069)

The compound affects the localization of protein:
- NFKB1 (PMID 18615482)
- TP53 (PMID 18778698)

The compound results in decreased ubiquitination of protein:
- PCNA, RAD18 (PMID 36087615)

The compound results in increased degradation of protein:
- NFKBIA (PMID 18615482)

Interactions in context:
- Zinc inhibits the reaction [the compound results in decreased expression of ACADL protein] (PMID 19637192)
- the compound inhibits the reaction [[Zinc Sulfate co-treated with prolinedithiocarbamate] affects the localization of AIFM1 protein] (PMID 18951928)
- Zinc inhibits the reaction [the compound results in decreased expression of APOB protein] (PMID 19637192)
- the compound inhibits the reaction [SLC39A6 mutant form inhibits the reaction [trichostatin A results in increased expression of BAX protein]] (PMID 19887557)
- Zinc inhibits the reaction [the compound inhibits the reaction [SLC39A6 mutant form inhibits the reaction [trichostatin A results in increased expression of BAX protein]]] (PMID 19887557)
- the compound inhibits the reaction [SLC39A6 mutant form inhibits the reaction [trichostatin A results in decreased expression of BCL2 protein]] (PMID 19887557)
- Zinc inhibits the reaction [the compound inhibits the reaction [SLC39A6 mutant form inhibits the reaction [trichostatin A results in decreased expression of BCL2 protein]]] (PMID 19887557)
- the compound inhibits the reaction [SLC39A6 mutant form inhibits the reaction [trichostatin A results in decreased expression of BCL2L1 protein]] (PMID 19887557)
- Zinc inhibits the reaction [the compound inhibits the reaction [SLC39A6 mutant form inhibits the reaction [trichostatin A results in decreased expression of BCL2L1 protein]]] (PMID 19887557)
- [IFNG protein co-treated with TNF protein co-treated with the compound] results in increased activity of CASP3 protein (PMID 16844947)
- the compound affects the reaction [chromium hexavalent ion results in increased activity of CASP3 protein] (PMID 15966574)
- the compound inhibits the reaction [SLC39A6 mutant form inhibits the reaction [trichostatin A results in increased cleavage of CASP3 protein]] (PMID 19887557)
- Zinc inhibits the reaction [the compound inhibits the reaction [SLC39A6 mutant form inhibits the reaction [trichostatin A results in increased cleavage of CASP3 protein]]] (PMID 19887557)
- the compound promotes the reaction [Calcitriol results in increased expression of CD14 protein] (PMID 20089671)
- the compound promotes the reaction [Tetradecanoylphorbol Acetate results in increased expression of CD14 protein] (PMID 20089671)
- parthenolide promotes the reaction [the compound promotes the reaction [Calcitriol results in increased expression of CD14 protein]] (PMID 20089671)
- pyrithione promotes the reaction [the compound promotes the reaction [Calcitriol results in increased expression of CD14 protein]] (PMID 20089671)
- [Zinc co-treated with pyrithione] inhibits the reaction [the compound promotes the reaction [Calcitriol results in increased expression of CD14 protein]] (PMID 20089671)
- [IFNG protein co-treated with TNF protein co-treated with the compound] results in increased cleavage of CDH1 protein (PMID 16844947)
- Zinc inhibits the reaction [[IFNG protein co-treated with TNF protein co-treated with the compound] results in increased cleavage of CDH1 protein] (PMID 16844947)
- the compound inhibits the reaction [HIF1A protein binds to CREBBP protein] (PMID 16579968)
- [IFNG protein co-treated with TNF protein co-treated with the compound] results in increased cleavage of CTNNB1 protein (PMID 16844947)
- Zinc inhibits the reaction [[IFNG protein co-treated with TNF protein co-treated with the compound] results in increased cleavage of CTNNB1 protein] (PMID 16844947)
- the compound inhibits the reaction [Particulate Matter results in increased expression of CXCL8 protein] (PMID 26303504)
- zinc chloride inhibits the reaction [the compound results in increased activity of EGLN1 protein] (PMID 16579968)
- Zinc inhibits the reaction [the compound results in increased activity of EGLN1 protein] (PMID 16579968)
- the compound results in decreased ubiquitination of and results in increased expression of HIF1A protein (PMID 16579968)
- the compound results in increased stability of and results in increased expression of HIF1A protein (PMID 16579968)
- zinc chloride inhibits the reaction [the compound results in increased stability of and results in increased expression of HIF1A protein] (PMID 16579968)
- Zinc inhibits the reaction [the compound results in increased stability of and results in increased expression of HIF1A protein] (PMID 16579968)
- Zinc inhibits the reaction [the compound results in decreased activity of HNF4A protein] (PMID 19637192)
- the compound inhibits the reaction [Zinc results in increased secretion of IFNG protein] (PMID 17150331)
- the compound inhibits the reaction [Zinc results in decreased secretion of IL10 protein] (PMID 17150331)
- the compound promotes the reaction [Calcitriol results in increased expression of ITGAM protein] (PMID 20089671)
- parthenolide promotes the reaction [the compound promotes the reaction [Calcitriol results in increased expression of ITGAM protein]] (PMID 20089671)
- pyrithione promotes the reaction [the compound promotes the reaction [Calcitriol results in increased expression of ITGAM protein]] (PMID 20089671)
- [Zinc co-treated with pyrithione] inhibits the reaction [the compound promotes the reaction [Calcitriol results in increased expression of ITGAM protein]] (PMID 20089671)
- the compound inhibits the reaction [Zinc results in increased activity of JUN protein] (PMID 16606632)
- the compound inhibits the reaction [Zinc Sulfate results in increased activity of JUN protein] (PMID 16606632)
- TP53 mutant form inhibits the reaction [the compound results in increased expression of KRT8 mRNA] (PMID 18778698)
- the compound inhibits the reaction [Zinc binds to LATS1 protein] (PMID 35027733)
- the compound inhibits the reaction [Zinc binds to LATS2 protein] (PMID 35027733)
- TP53 mutant form inhibits the reaction [the compound results in decreased expression of LATS2 mRNA] (PMID 18778698)
- the compound inhibits the reaction [Glutathione binds to MMP9 protein] (PMID 17015178)
- [the compound co-treated with Zinc co-treated with ochratoxin A] results in increased expression of MT1A mRNA (PMID 19720134)
- [the compound co-treated with Zinc] results in increased expression of MT1A mRNA (PMID 19720134)
- the compound inhibits the reaction [Nitroprusside results in increased expression of MT1A mRNA] (PMID 17018880)
- [the compound co-treated with Zinc co-treated with ochratoxin A] results in increased expression of MT1B mRNA (PMID 19720134)
- [the compound co-treated with Zinc] results in increased expression of MT1B mRNA (PMID 19720134)
- the compound inhibits the reaction [Nitroprusside results in increased expression of MT1E mRNA] (PMID 17018880)
- the compound inhibits the reaction [Nitroprusside results in increased expression of MT1X mRNA] (PMID 17018880)
- [the compound co-treated with Zinc co-treated with ochratoxin A] results in increased expression of MT2A mRNA (PMID 19720134)
- [the compound co-treated with Zinc] results in increased expression of MT2A mRNA (PMID 19720134)
- the compound inhibits the reaction [Nickel results in increased expression of MT2A mRNA] (PMID 19097988)
- the compound inhibits the reaction [Nitroprusside results in increased expression of MT2A mRNA] (PMID 17018880)
- the compound inhibits the reaction [Zinc results in increased expression of MT2A mRNA] (PMID 19097988)
- the compound inhibits the reaction [Nitroprusside results in increased expression of MTF1 mRNA] (PMID 17018880)
- Zinc inhibits the reaction [the compound results in decreased expression of MTTP protein] (PMID 19637192)
- Copper inhibits the reaction [the compound affects the localization of NFKB1 protein] (PMID 18615482)
- Zinc inhibits the reaction [the compound affects the localization of NFKB1 protein] (PMID 18615482)
- Copper inhibits the reaction [the compound results in increased degradation of NFKBIA protein] (PMID 18615482)
- Zinc inhibits the reaction [the compound results in increased degradation of NFKBIA protein] (PMID 18615482)
- the compound affects the reaction [chromium hexavalent ion results in increased cleavage of PARP1 protein] (PMID 15966574)
- the compound inhibits the reaction [Hydrogen Peroxide results in increased activity of PARP1 protein] (PMID 33645215)
- the compound inhibits the reaction [Zinc binds to PARP1 protein] (PMID 24275069)
- Zinc inhibits the reaction [the compound results in decreased activity of PPARA protein] (PMID 19637192)
- TP53 mutant form inhibits the reaction [the compound results in increased expression of RB1 mRNA] (PMID 18778698)
- the compound inhibits the reaction [Zinc results in decreased activity of RELA protein] (PMID 16606632)
- the compound inhibits the reaction [Zinc Sulfate results in decreased activity of RELA protein] (PMID 16606632)
- TP53 mutant form inhibits the reaction [the compound results in increased expression of RPRM mRNA] (PMID 18778698)
- TP53 mutant form inhibits the reaction [the compound results in increased expression of SFN mRNA] (PMID 18778698)
- the compound inhibits the reaction [Nitroprusside results in increased expression of SLC30A1 mRNA] (PMID 17018880)
- ochratoxin A promotes the reaction [the compound results in decreased expression of SLC30A1 mRNA] (PMID 19720134)
- [Zinc co-treated with the compound] results in increased expression of SLC30A1 mRNA (PMID 19720134)
- Zinc inhibits the reaction [ochratoxin A promotes the reaction [the compound results in decreased expression of SLC30A1 mRNA]] (PMID 19720134)
- [the compound co-treated with ochratoxin A] results in decreased expression of SLC30A5 mRNA (PMID 19720134)
- [the compound co-treated with Zinc] results in decreased expression of SLC30A5 mRNA (PMID 19720134)
- [the compound co-treated with ochratoxin A] results in decreased expression of SLC30A6 mRNA (PMID 19720134)
- [the compound co-treated with Zinc] results in increased expression of SLC30A6 mRNA (PMID 19720134)
- [the compound co-treated with ochratoxin A co-treated with Zinc] results in decreased expression of SLC30A7 mRNA (PMID 19720134)
- [the compound co-treated with Zinc] results in increased expression of SLC30A7 mRNA (PMID 19720134)
- the compound promotes the reaction [ochratoxin A results in decreased expression of SLC30A7 mRNA] (PMID 19720134)
- [ochratoxin A co-treated with the compound co-treated with Zinc] results in decreased expression of SLC39A10 mRNA (PMID 19720134)
- [ochratoxin A co-treated with the compound] results in decreased expression of SLC39A10 mRNA (PMID 19720134)
- [Zinc co-treated with the compound] results in decreased expression of SLC39A10 mRNA (PMID 19720134)
- [ochratoxin A co-treated with the compound] results in decreased expression of SLC39A14 mRNA (PMID 19720134)
- the compound inhibits the reaction [SLC39A6 mutant form results in decreased susceptibility to trichostatin A] (PMID 19887557)
- Zinc inhibits the reaction [the compound inhibits the reaction [SLC39A6 mutant form results in decreased susceptibility to trichostatin A]] (PMID 19887557)
- [the compound binds to Zinc] inhibits the reaction [SOD1 protein binds to Oligodeoxyribonucleotides] (PMID 31162603)
- the compound inhibits the reaction [Zinc results in increased phosphorylation of SRC protein] (PMID 12972402)
- TP53 mutant form inhibits the reaction [the compound results in decreased expression of STAT3 mRNA] (PMID 18778698)
- TP53 mutant form inhibits the reaction [the compound results in increased expression of TIMP3 mRNA] (PMID 18778698)
- the compound promotes the reaction [[Calcitriol co-treated with lipopolysaccharide, Escherichia coli O111 B4] results in increased secretion of TNF protein] (PMID 20089671)
- [Acetylcysteine co-treated with the compound] inhibits the reaction [[Zinc Sulfate co-treated with prolinedithiocarbamate] results in decreased expression of TP53 protein] (PMID 18951928)
- the compound inhibits the reaction [[Zinc Sulfate co-treated with prolinedithiocarbamate] results in decreased expression of TP53 protein] (PMID 18951928)
- TP53 mutant form inhibits the reaction [the compound results in increased expression of TP73 mRNA] (PMID 18778698)
- TP53 mutant form inhibits the reaction [the compound results in increased expression of YWHAZ mRNA] (PMID 18778698)

Effects on cell and tissue processes:
- the compound promotes the reaction [Hydrogen Peroxide results in increased cellular response to DNA damage stimulus], in HeLa Cells (PMID 33645215)
- the compound results in increased cellular response to DNA damage stimulus, in Keratinocytes, Cell Line (PMID 24275069)
- the compound results in increased cellular response to DNA damage stimulus, in HeLa Cells (PMID 33645215)
- the compound promotes the reaction [[sodium arsenite affects cellular response to UV] which results in decreased ubiquitination of PCNA protein], in Keratinocytes, Cells, Cultured (PMID 36087615)
- the compound inhibits the reaction [Hydrogen Peroxide results in decreased cellular zinc ion homeostasis], in Neural Stem Cells, Cell Line, Tumor, Cytosol (PMID 30229906)
- the compound inhibits the reaction [[Hydrogen Peroxide results in decreased cellular zinc ion homeostasis] which results in increased abundance of Zinc], in Neural Stem Cells, Cell Line, Tumor, Cytosol (PMID 30229906)
- the compound inhibits the reaction [bafilomycin A1 results in increased negative regulation of mitochondrion organization], in Neural Stem Cells, Cell Line, Tumor, Mitochondria (PMID 30229906)
- the compound inhibits the reaction [Hydrogen Peroxide results in increased positive regulation of cell death], in Neural Stem Cells, Cell Line, Tumor, Mitochondria (PMID 30229906)
- the compound inhibits the reaction [bafilomycin A1 results in increased positive regulation of reactive oxygen species biosynthetic process], in Neural Stem Cells, Cell Line, Tumor, Mitochondria (PMID 30229906)
- the compound inhibits the reaction [Hydrogen Peroxide results in increased positive regulation of reactive oxygen species biosynthetic process], in Neural Stem Cells, Cell Line, Tumor, Mitochondria (PMID 30229906)
- the compound inhibits the reaction [Adenosine Diphosphate Ribose results in increased positive regulation of sequestering of zinc ion], in Neural Stem Cells, Cell Line, Tumor, Mitochondria (PMID 30229906)
- the compound inhibits the reaction [bafilomycin A1 results in increased positive regulation of sequestering of zinc ion], in Neural Stem Cells, Cell Line, Tumor, Mitochondria (PMID 30229906)
- Aflatoxin B1 promotes the reaction [the compound results in increased reactive oxygen species biosynthetic process], in Hep G2 Cells (PMID 27017951)
- the compound results in increased reactive oxygen species biosynthetic process, in Hep G2 Cells (PMID 27017951)
- the compound affects regulation of mitochondrial membrane potential, in Hep G2 Cells (PMID 27017951)
- the compound promotes the reaction [Aflatoxin B1 affects regulation of mitochondrial membrane potential], in Hep G2 Cells (PMID 27017951)

Compound: N,N,N',N'-tetrakis(2-pyridylmethyl)ethylenediamine (MeSH C044387)
